Network-based KEGG pathway enrichment analysis
Altered Endocannabinoid Signaling in Placentas from SARS-CoV-2-Infected Pregnancies. Özge Kaplan, et al. Diagnostics (Basel). 2026 Mar;16(5). PMC12984115, F4

Network-based KEGG pathway enrichment analysis. The shared interactors of CNR1 and CNR2 were significantly enriched in 12 KEGG pathways, ranked according to their FDR values. The first three were represented as ring charts surrounding the correlated nodes

Candidate Homo sapiens genes, from OCR of the figure and alias matching: GNAI2, FAAH, GPR183, HTR2A, GPSM3, MGLL, SUCNR1, MTNR1B, AGTR2, ADCY3, ADCY2, ZC3H12D, OXGR1, DAGLA, BDNF, GJE1, GNB1, ADORA2A, HCAR2, ADCY1, SERPINA6, CNR1, AGT, GNG2, ARRB1, GPSM1, GNAI1, PENK, ADCY6, CNR2, GPR18, SRC, GPSM2, PCP2, NTRK2, GPR55, NAPEPLD, ADCY7, DAGLB, TRPV1, CNRIP1, ADCY4, ARRB2, ADCY10, DRD2, ADCY5, CRH, MTNR1A, GNA13, ADCY9, HCRT
